A biochemical reaction

[Equation]
3-Oxo-3-ureidoisobutyrate + H2O <=> Methylmalonate + Urea

[Compounds]
  H2O (C00001, H2O)
  Urea (C00086, CH4N2O)
  Methylmalonate (C02170, C4H6O4)
  3-Oxo-3-ureidoisobutyrate (C20846, C5H8N2O4)

[Substrate-product pairs]
  Methylmalonate / 3-Oxo-3-ureidoisobutyrate (RC00141)
  Urea / 3-Oxo-3-ureidoisobutyrate (RC00811)

[Pathways]
  Pyrimidine metabolism (map00240)
  Metabolic pathways (map01100)

The reaction described above: 2-methyl-3-oxo-3-ureidopropanoate amidohydrolase (urea- and methylmalonate-forming)
KEGG reaction R10778

[Enzymes]
  N-malonylurea hydrolase (EC 3.5.1.95)

[Orthologs]
  ureidomalonase (K19795)
